Text mining of the figure suggests these Homo sapiens genes: MICE, TG, FASN, HMGCR, GLO1

Caption: (FAS, fatty acid synthase; ACC, acetyl-CoA carboxylase; HFD, high-fat diet; FATP2, fatty acid transport protein 2; HMGCR, HMG-CoA reductase)
Paper: Molecular mechanism of ectopic lipid accumulation induced by methylglyoxal via activation of the NRF2/PI3K/AKT pathway implicates renal lipotoxicity caused by diabetes mellitus. Chiung Chi Peng, et al. PLoS One. 2024;19(10). PMC11482718, F10
Pathway figure: Graphic summary of potential signaling pathway involved in MG-induced lipotoxicity in vitro and in vivo
